GTF2F2: pathway-derived functional interactions
Reactome functional interaction network. Organism: Homo sapiens.

- GTF2F2 acts on [catalysis, same complex, shared input] ACIN1, AQR, BCAS2, BUD13, BUD31, C9ORF78, CACTIN, CASC3, CCAR1, CCDC12, CDC40, CDC5L, CHERP, CRNKL1, CTNNBL1, CWC15, CWC22, CWC25, CWC27, DDX41, DDX42, DDX46, DHX16, DHX35, DHX38, DHX8, DNAJC8, EIF4A3, ELL, ELL2, ELL3, FAM32A, FAM50A, GPATCH1, GPKOW, GTF2A1, GTF2A2, GTF2B, GTF2E1, GTF2E2, HSPA8, ICE1, ICE2, INTS1, INTS10, INTS11, INTS12, INTS13, INTS14, INTS2, INTS3, INTS4, INTS5, INTS6, INTS7, INTS8, INTS9, ISY1, LENG1, MAGOH, MAGOHB, MFAP1, NABP1, NABP2, NKAP, NSRP1, PHF5A, PLRG1, PNN, PPIE, PPIG, PPIL1, PPIL2, PPIL3, PPIL4, PPP1R8, PPWD1, PRCC, PRKRIP1, PRPF18, PRPF19, PRPF38A, PUF60, RBM17, RBM22, RBM5, RBM8A, RBMX2, RNF113A, RNPS1, SAP18, SDE2, SF3A1, SF3A2, SF3A3, SF3B1, SF3B2, SF3B3, SF3B4, SF3B5, SF3B6, SLU7, SMNDC1, SNIP1, SNRPA1, SNRPB2, SNRPN, SNW1, STEEP1, SYF2, TAF1, TAF10, TAF11, TAF12, TAF13, TAF15, TAF1L, TAF2, TAF3, TAF4, TAF4B, TAF5, TAF6, TAF7, TAF9, TAF9B, TBP, TCERG1, U2SURP, UBL5, UPF3B, WBP4, WDR70, XAB2, YJU2, ZC3H8, ZMAT2, ZNF830.
- GTF2F2 acts on [catalysis, shared input] CWF19L2, GCFC2, TFIP11.
- GTF2F2 acts on and is acted on by [catalysis, same complex, shared input] CCNH, CDK7, DHX15, ERCC2, ERCC3, GTF2F1, GTF2H1, GTF2H2, GTF2H3, GTF2H4, GTF2H5, MNAT1, POLR2A, POLR2B, POLR2C, POLR2D, POLR2E, POLR2F, POLR2G, POLR2H, POLR2I, POLR2J, POLR2K, POLR2L, PQBP1, SNRPB, SNRPD1, SNRPD2, SNRPD3, SNRPE, SNRPF, SNRPG, WBP11.
- GTF2F2 is acted on by [activation, same complex, shared input] SUPT4H1, SUPT5H.
- GTF2F2 is acted on by [activation, same complex] PCF11.
- GTF2F2 is acted on by [activation] SSU72.
- GTF2F2 is acted on by [catalysis, same complex, shared input] CCNK, CCNT1, CCNT2, CDK9, CTDP1.
- GTF2F2 is acted on by [catalysis] METTL14, METTL3, WTAP.
- GTF2F2 is functionally linked, without direction, to [activation, inhibition, same complex, shared input] ESRP1, ESRP2, HNRNPA1, HNRNPF, HNRNPH1, HNRNPM, PTBP1, RBFOX2, TIA1, TIAL1.
- GTF2F2 is functionally linked, without direction, to [same complex, shared input] AFF4, ALYREF, CDC73, CDK12, CTR9, DDX23, DDX39B, DDX5, DHX9, EAF1, EAF2, EFTUD2, ELOA, ELOA2, ELOB, ELOC, ESR1, FUS, HNRNPA2B1, HNRNPA3, HNRNPC, HNRNPD, HNRNPH2, HNRNPK, HNRNPL, HNRNPR, HNRNPU, HTATSF1, IK, IWS1, LEO1, LSM2, LSM3, LSM4, LSM5, LSM6, LSM7, LSM8, LUC7L3, MLLT1, MLLT3, MTREX, NCBP1, NCBP2, NELFA, NELFB, NELFCD, NELFE, PAF1, PCBP1, PCBP2, PDCD7, PHAX, POU2F1, POU2F2, PPIH, PRP4K, PRPF3, PRPF31, PRPF4, PRPF40A, PRPF6, PRPF8, RBM10, RBM25, RBM39, RBM42, RBM7, RBMX, RNGTT, RNMT, RNPC3, RPAP2, RPRD1A, RPRD1B, RPRD2, RTF1, SART1, SF1, SKIC8, SMU1, SNAPC1, SNAPC2, SNAPC3, SNAPC4, SNAPC5, SNRNP200, SNRNP25, SNRNP27, SNRNP35, SNRNP40, SNRNP48, SNRNP70, SNRPA, SNRPC, SNU13, SP1, SRRM1, SRRM2, SRRT, SRSF1, SRSF10, SRSF11, SRSF12, SRSF2, SRSF3, SRSF4, SRSF5, SRSF6, SRSF7, SRSF8, SRSF9, SSRP1, SUGP1, SUPT16H, SUPT6H, TAF8, TCEA1, TRA2B, TXNL4A, U2AF1, U2AF1L4, U2AF2, USP39, YBX1, ZCRB1, ZMAT5, ZNF143, ZRSR2.
- GTF2F2 is functionally linked, without direction, to [same complex] CD2BP2, CLP1, CPSF1, CPSF2, CPSF3, CPSF4, CPSF6, CPSF7, CSTF1, CSTF2, CSTF2T, CSTF3, ELAVL1, ELAVL2, FIP1L1, HNRNPA0, HNRNPUL1, NUDT21, PABPN1, PAPOLA, SYMPK, WDR33.